MNXR109659: S-adenosyl-L-methionine:erythromycin-D 3''-O-methyltransferase

Reaction: S-adenosyl-L-homocysteine (MNXM1102167) + erythromycin B (MNXM1103329) + H(+) (MNXM1) = S-adenosyl-L-methionine (MNXM1363767) + erythromycin D (MNXM729710)
Mass and charge balanced.
EC numbers: 2.1.1.254 (erythromycin 3''-O-methyltransferase)

The same reaction in each source database:
- KEGG R05532 (S-adenosyl-L-methionine:erythromycin-D 3''-O-methyltransferase): S-Adenosyl-L-methionine + Erythromycin D <=> S-Adenosyl-L-homocysteine + Erythromycin B
- MetaCyc RXN-12924: S-adenosyl-L-methionine + erythromycin D => S-adenosyl-L-homocysteine + erythromycin B + H+
- Rhea 32651: erythromycin D + S-adenosyl-L-methionine = erythromycin B + S-adenosyl-L-homocysteine + H(+)
- ModelSEED rxn03821 (S-adenosyl-L-methionine:erythromycin-D 3''-O-methyltransferase; R05532; erythromycin 3''-O-methyltransferase): S-Adenosyl-homocysteine + H+ + Erythromycin B = S-Adenosyl-L-methionine + Erythromycin D
